MNXR189133: acetyl-CoA:D-tryptophan N-acetyltransferase

Reaction: acetyl-CoA + D-tryptophan = N-acetyl-D-tryptophan + H(+) + CoA
Mass and charge balanced.
EC numbers: 2.3.1.34 (D-tryptophan N-acetyltransferase)

The same reaction in each source database:
- KEGG R02481 (acetyl-CoA:D-tryptophan N-acetyltransferase): Acetyl-CoA + D-Tryptophan <=> CoA + N-Acetyl-D-tryptophan
- MetaCyc D-TRYPTOPHAN-N-ACETYLTRANSFERASE-RXN: D-tryptophan + acetyl-CoA = H+ + N-acetyl-D-tryptophan + coenzyme A
- Rhea 10060: D-tryptophan + acetyl-CoA = N-acetyl-D-tryptophan + CoA + H(+)
- ModelSEED rxn01797 (Acetyl-CoA:D-tryptophan N-acetyltransferase; D-tryptophan N-acetyltransferase; D-tryptophan acetyltransferase; R02481; acetyl-CoA-D-tryptophan-alpha-N-acetyltransferase; acetyl-CoA:D-tryptophan N-acetyltransferase): Acetyl-CoA + D-Tryptophan = CoA + H+ + N-Acetyl-D-tryptophan
